Mapping the function of MicroRNAs as a critical regulator of tumor-immune cell communication in breast cancer and potential treatment strategies
Mapping the function of MicroRNAs as a critical regulator of tumor-immune cell communication in breast cancer and potential treatment strategies. Aimi Syamima Abdul Manap, et al. Front Cell Dev Biol. 2024;12(NA). PMC11079208, F5

MiRNA-21 targets and their function in tumorigenic pathways

Candidate Homo sapiens genes, from OCR of the figure and alias matching: IL6, STAT3, PTEN, FAP, BMP6, RECK, TIMP3, TPM1, PDCD4
